SLC5A6
Organism: Homo sapiens
Identifier: Q9Y289
Protein name: Sodium-dependent multivitamin transporter

Regulation collected from pathway and interaction resources:
KLF4 (Krueppel-like factor 4) induces transcription of SLC5A6 [ExTRI, NTNU.Curated; PMID 16959947, 17135299]
AR (Androgen receptor) regulates transcription of SLC5A6 [HTRIdb; PMID 20610535]
E2F4 (Transcription factor E2F4) regulates transcription of SLC5A6 [HTRIdb; PMID 17531812]
FOXP3 (Forkhead box protein P3) regulates transcription of SLC5A6 [HTRIdb; PMID 20554955]

Intercellular roles and location: cell surface, extracellular, plasma membrane, receptor, transmembrane, transporter